Accelerated, Aging
Key event 571, AOP-Wiki

Level of organisation: Individual
Component: process aging (GO:0007568), action premature
Upstream events: Accumulation, Damaged mitochondrial DNA
Downstream events: Decrease, Number of worker bees

Part of:
- Nicotinic acetylcholine receptor activation contributes to accumulation of damaged mitochondrial DNA and leads to colony loss/failure (AOP 80, as key event)